Ortholog: proline dehydrogenase
KEGG ortholog K00318
Symbol: PRODH, fadM, putB
EC: 1.5.5.2

Reactions catalysed
L-Proline + Quinone <=> (S)-1-Pyrroline-5-carboxylate + Hydroquinone (R01253)

Pathways
Arginine and proline metabolism (map00330)
Metabolic pathways (map01100)
Biosynthesis of secondary metabolites (map01110)

Modules
Proline degradation, proline => glutamate (M00970)
Proline metabolism (M00972)

Diseases
Hyperprolinemia (H00190)
Schizophrenia (H01649)

Functional classification
Enzymes > 1. Oxidoreductases > 1.5  Acting on the CH-NH group of donors > 1.5.5  With a quinone or similar compound as acceptor > 1.5.5.2  proline dehydrogenase

Genes in model organisms
Homo sapiens (human): PRODH
Mus musculus (house mouse): Prodh
Drosophila melanogaster (fruit fly): slgA
Caenorhabditis elegans (nematode): prdh-1
Saccharomyces cerevisiae (budding yeast): PUT1
Arabidopsis thaliana (thale cress): ERD5, AT5G38710
Bacillus subtilis subsp. subtilis 168: ycgM, fadM
Rattus norvegicus (rat): Prodh1
Danio rerio (zebrafish): prodha, prodhb
Schizosaccharomyces pombe (fission yeast): put1
Oryza sativa japonica (Japanese rice): 4349318
Mycobacterium tuberculosis H37Rv: Rv1188

Cross-references
COG: COG0506
GO: 0004657

References
Bender HU et al. Functional consequences of PRODH missense mutations. Am J Hum Genet 76:409-20 (2005) doi:10.1086/428142
Huang TC et al. Delta1-pyrroline-5-carboxylic acid formed by proline dehydrogenase from the Bacillus subtilis ssp. natto expressed in Escherichia coli as a precursor for 2-acetyl-1-pyrroline. J Agric Food Chem 55:5097-102 (2007) doi:10.1021/jf0700576
Moses S et al. Proline utilization by Bacillus subtilis: uptake and catabolism. J Bacteriol 194:745-58 (2012) doi:10.1128/JB.06380-11
